CcpA regulon
Lactobacillus brevis ATCC 367, RegPrecise 3

Biological process: Carbon catabolism
Effector: HPr, phosphocarrier protein; Fructose-1,6-bisphosphate
Regulator family: LacI
Regulator locus tag: LVIS_1203
Regulog: CcpA - Lactobacillaceae
Regulator type: Transcription factor
Size: 58 genes in 32 operons
Method: comparative genomics reconstruction; positions are relative to the first gene's start codon

Regulated operons:
Operon araE-araB-araD-araA
  Site: TTGAAAGGGCTTTCGA at -79 (score 4.4)
  araE (LVIS_1743): Arabinose-proton symporter
  araB (LVIS_1742): Ribulokinase (EC 2.7.1.16)
  araD (LVIS_1741): L-ribulose-5-phosphate 4-epimerase (EC 5.1.3.4)
  araA (LVIS_1740): L-arabinose isomerase (EC 5.3.1.4)
Operon malR3
  Site: AAGTAACCGTTTTCAA at -172 (score 4.8)
  malR3 (LVIS_2178): Predicted maltose/maltodextrin utilization transcriptional regulator MalR3, LacI family
Operon glpK
  Site: TTGGAACCGGTTTCGT at -46 (score 4.3)
  glpK (LVIS_0238): Glycerol kinase (EC 2.7.1.30)
Operon adhA
  Site: ATGTAAGCGCTTACGC at -90 (score 4.2)
  adhA (LVIS_0254): Alcohol dehydrogenase, Zn-dependent (EC 1.1.1.1)
Operon malT2-nplT
  Site: TTGAAAACGGTTACTT at -38 (score 4.9)
  malT2 (LVIS_2179): Predicted maltose/maltodextrin permease
  nplT (LVIS_2180): Neopullulanase (EC 3.2.1.135)
Operon lrgA-lrgB
  Site: GTGTAAGCGTTTCCTT at -235 (score 4.4)
  lrgA (LVIS_0621): Antiholin-like protein LrgA
  lrgB (LVIS_0620): LrgA-associated membrane protein LrgB
Operon pnuC
  Site: TTGAAAGCGCTTTATG at -188 (score 4.6)
  pnuC (LVIS_0311): NrdR-regulated deoxyribonucleotide transporter; Nicotinamide mononucleotide transporter
Operon pmi
  Site: TAGAAAGCGCTTGCAA at -86 (score 4.8)
  pmi (LVIS_1656): Mannose-6-phosphate isomerase (EC 5.3.1.8)
Operon ycbA-ycbB
  Site: TAGAAAGCGTTTTCGT at -65 (score 4.7)
  ycbA (LVIS_2029): Signal transduction histidine kinase
  ycbB (LVIS_2030): Signal transduction response regulator
Operon pyk
  Site: CGGAAAACGCTTACTT at -181 (score 4.1)
  pyk (LVIS_0765): Pyruvate kinase (EC 2.7.1.40)
Operon dhaT
  Site: TTGAAAGCGGTAAAAA at -191 (score 4.6)
  dhaT (LVIS_2191): 1,3-propanediol dehydrogenase (EC 1.1.1.202)
Operon ccpA
  Sites: TCGAAAACGTTTTCAA at -107 (score 4.7); TTGAAAACGGATGAAA at -49 (score 4.1)
  ccpA (LVIS_1203): Carbon catabolism global transcriptional regulator CcpA, LacI family
Operon adhE
  Site: CTGTATGCGCTTACAT at -173 (score 4.4)
  adhE (LVIS_0119): Alcohol dehydrogenase (EC 1.1.1.1); Acetaldehyde dehydrogenase (EC 1.2.1.10)
Operon gabD
  Site: TTGAAAACGGTTAAAT at -150 (score 4.9)
  gabD (LVIS_0323): Succinate-semialdehyde dehydrogenase [NAD] (EC 1.2.1.24); Succinate-semialdehyde dehydrogenase [NADP+] (EC 1.2.1.16)
Operon gntP
  Site: ATGAAAGGGCTTACTT at -19 (score 4.5)
  gntP (LVIS_1586): H+/gluconate symporter related permease
Operon malT-mapA
  Site: ATGAAAGCGGTGCCAT at -71 (score 4.2)
  malT (LVIS_0357): Predicted maltose/maltodextrin permease
  mapA (LVIS_0358): Maltose phosphorylase (EC 2.4.1.8) / Trehalose phosphorylase (EC 2.4.1.64)
Operon pepQ
  Site: TTGAAAACGTTTTCGA at -103 (score 4.9)
  pepQ (LVIS_1204): Xaa-Pro dipeptidase (EC 3.4.13.9)
Operon rbsD-rbsP
  Site: TTGTAAGCCCTTTAAT at -199 (score 4.3)
  rbsD (LVIS_1589): Ribose ABC transport system, high affinity permease RbsD (TC 3.A.1.2.1)
  rbsP (LVIS_1588): Predicted ribose permease
Operon LVIS_0438-LVIS_0439-LVIS_0440-LVIS_0441
  Sites: ATGAAAGCGTTTGACA at -97 (score 4.2); AGGAAAACGTTTACCA at -75 (score 4.3)
  LVIS_0438: Hypothetical protein
  LVIS_0439: Sugar phosphate isomerase/epimerase
  LVIS_0440: H+/gluconate symporter related permease
  LVIS_0441: 2-dehydro-3-deoxygluconokinase
Operon pdhA-pdhB-pdhC-pdhD
  Site: ATGAAAGGGCTTGCAA at -117 (score 4.4)
  pdhA (LVIS_1410): Dihydrolipoamide dehydrogenase complex (EC 1.8.1.4), E1 component alpha-subunit
  pdhB (LVIS_1409): Dihydrolipoamide dehydrogenase complex (EC 1.8.1.4), E1 component beta-subunit
  pdhC (LVIS_1408): Dihydrolipoamide dehydrogenase complex (EC 1.8.1.4), E2 component
  pdhD (LVIS_1407): Dihydrolipoamide dehydrogenase complex (EC 1.8.1.4), E3 component
Operon lplA1
  Site: TTGTAATCGATTACAA at -101 (score 4.7)
  lplA1 (LVIS_0180): Lipoate-protein ligase A
Operon lacL-lacM
  Site: GTGTAAGCGTTTTATA at -32 (score 4.5)
  lacL (LVIS_2259): Beta-galactosidase large subunit (EC 3.2.1.23)
  lacM (LVIS_2258): Beta-galactosidase small subunit (EC 3.2.1.23)
Operon lp_0827
  Site: TTGACAGCGCTTACAA at -166 (score 4.9)
  lp_0827 (LVIS_0695): Conserved hypothetical protein
Operon glpF2
  Site: ATGATACCGCTTACAA at -113 (score 4.7)
  glpF2 (LVIS_1619): Glycerol uptake facilitator protein
Operon spxB
  Site: TTGAAAGCGTGAACAA at -152 (score 4.3)
  spxB (LVIS_0313): Pyruvate oxidase (EC 1.2.3.3)
Operon bglA
  Site: TTGAAGGCGCTTACGA at 61 (score 4.2)
  bglA (LVIS_0465): 6-phospho-beta-glucosidase (EC 3.2.1.86)
Operon xynT-xylR
  Sites: ATGTCAACGCTTTCAT at -202 (score 4.7); GTGTAAGCGGTTGCAG at -115 (score 4.2)
  xynT (LVIS_0463): Na+/xyloside symporter
  xylR (LVIS_0464): Xylose repressor XylR, ROK family
Operon xylR
  Site: GTGTTACCGTTTGCAA at -122 (score 4)
  xylR (LVIS_2109): Xylose repressor XylR, ROK family
Operon galK-galE-galT-galR
  Site: ATGAAAACGTTTTATA at -98 (score 4.7)
  galK (LVIS_1904): Galactokinase (EC 2.7.1.6)
  galE (LVIS_1903): UDP-glucose 4-epimerase (EC 5.1.3.2)
  galT (LVIS_1902): Galactose-1-phosphate uridylyltransferase (EC 2.7.7.10)
  galR (LVIS_1901): Galactose utilization transcriptional regulator GalR, LacI family
Operon ptcA-aguD-aguA1-arcC2-aguA2-LVIS_2205
  Site: TTGGAAACGCTTCCCA at -96 (score 4.3)
  ptcA (LVIS_2210): Putrescine carbamoyltransferase (EC 2.1.3.6)
  aguD (LVIS_2209): Agmatine:putrescine antiporter
  aguA1 (LVIS_2208): Agmatine iminohydrolase (EC 3.5.3.12)
  arcC2 (LVIS_2207): Carbamate kinase (EC 2.7.2.2)
  aguA2 (LVIS_2206): Agmatine iminohydrolase (EC 3.5.3.12)
  LVIS_2205: Transcriptional regulator, RpiR family
Operon xylA-xylB
  Site: GCGAAAACGCTTGCAT at -91 (score 3.9)
  xylA (LVIS_0183): Xylose isomerase (EC 5.3.1.5)
  xylB (LVIS_0184): Xylulose kinase (EC 2.7.1.17)
Operon arcD-arcT
  Site: ATCAAACCGCTTTCAT at -40 (score 4.5)
  arcD (LVIS_2031): Arginine/ornithine antiporter
  arcT (LVIS_2032): Xaa-His dipeptidase (EC 3.4.13.3)
